MEN1
Organism: Homo sapiens

Complexes listed under this subunit:
- MEN1 x2 [PDB; PDB:6s2k, PDB:6pkc, PDB:8e90, PDB:3u84, PDB:9c94, PDB:9c92, PDB:9c93, PDB:7uj4]